Complex: SPB components
Organism: Saccharomyces cerevisiae S288C
Source: CYC2008 curated catalogue

Subunits:
1. CMD1
2. CNM67
3. NUD1
4. SPC110
5. SPC29
6. SPC42
7. SPC72

Method: FRET
References: PMID 15872084